SynGO synapse annotation of Unc13b
Organism: Mus musculus
Type: Gene Ontology causal activity model
Rationale: Localization of Munc13 isoforms at the calyx of Held synapse. - Fig.1 shows localization of native protein with subtype-specific antibodies. Strong colocalization with the presynaptic marker VGlut1 together with a lack of staining of the postsynaptic MNTB cell body strongly support a presynaptic localization. - Fig.2/3 shows localization of genetically encoded EGFP attached to native mouse Munc13 paralogs. Strong colocalization with the presynaptic markers VGlut1 and Bassoon together with a lack of staining of the postsynaptic MNTB cell body strongly support a presynaptic localization. 12/5/2017 Pim: - Authors state to distinguish pre- from postsynaptic localization. Literal: "First, triple labeling was performed for GFP, the somatic protein MAP-2, and the presynaptic protein VGlut1 in auditory brainstem slices of each strain (Fig. 2). MAP-2 staining allowed one to distinguish calyceal from somatic labeling in Munc13-2-EYFP and Munc13-3-EGFP MNTB neurons (Figs. 2, 3)... Munc13-1-EYFP, Munc13-2-EYFP, and Munc13-3-EGFP signals were clearly associated with VGluT1-labeled presynaptic specializations, essentially corresponding to calyx of Held terminals (Fig. 2)....". Experimental description: Figure 1 shows expression of Munc13-2 in mouse clay of Held synapses. As a negative control for the antibody staining calyces from Munc13-2 KO mice were used. The mice have been described previously (Augustin et al., 2001; Varoqueaux et al., 2002). Fig.2 and Fig.3 show localization of genetically encoded EGFP attached to native mouse Munc13 paralogs. Munc13-XFP mice have been described previously (Kalla et al., 2006; Cooper et al., 2012)
Gene products: Unc13b

Annotated activities:
1. activity of Unc13b [PMID 23658173]
   occurs in: presynapse (part of calyx of Held) [PMID 23658173]